A pathway curated in 75 organisms.

Members:
- Undecaprenyl phosphate-alpha-4-amino-4-deoxy-L-arabinose arabinosyl transferase (EC 2.4.2.43), 71 proteins: 4-amino-4-deoxy-alpha-L-arabinopyranosyl di-trans,octa-cis-undecaprenyl phosphate + lipid IVA = lipid IIA + di-trans,octa-cis-undecaprenyl phosphate.
- Undecaprenyl phosphate-alpha-4-amino-4-deoxy-L-arabinose arabinosyl transferase 1 (EC 2.4.2.43), 4 proteins: 4-amino-4-deoxy-alpha-L-arabinopyranosyl di-trans,octa-cis-undecaprenyl phosphate + lipid IVA = lipid IIA + di-trans,octa-cis-undecaprenyl phosphate.
- Undecaprenyl phosphate-alpha-4-amino-4-deoxy-L-arabinose arabinosyl transferase 2 (EC 2.4.2.43), 4 proteins: 4-amino-4-deoxy-alpha-L-arabinopyranosyl di-trans,octa-cis-undecaprenyl phosphate + lipid IVA = lipid IIA + di-trans,octa-cis-undecaprenyl phosphate.

Pathway: 4-amino-4-deoxy-beta-L-arabinose-lipid A biosynthesis (lipopolysaccharide metabolism).
